Pathway: lipopolysaccharide biosynthesis
Organism: Chlamydia trachomatis serovar L2 (strain ATCC VR-902B / DSM 19102 / 434/Bu)

Class: Bacterial outer membrane biogenesis

Member: 2-dehydro-3-deoxyphosphooctonate aldolase, gene kdsA (CTL0024), UniProt B0B8N1, EC 2.5.1.55
  D-arabinose 5-phosphate + phosphoenolpyruvate + H2O = 3-deoxy-alpha-D-manno-2-octulosonate-8-phosphate + phosphate [RHEA:14053]
  Location: Cytoplasm
  Evidence for the pathway: by sequence model
Member: 3-deoxy-manno-octulosonate cytidylyltransferase, gene kdsB (CTL0434), UniProt B0B9T2, EC 2.7.7.38
  3-deoxy-alpha-D-manno-oct-2-ulosonate + CTP = CMP-3-deoxy-beta-D-manno-octulosonate + diphosphate [RHEA:23448]
  Location: Cytoplasm
  Evidence for the pathway: by sequence model
